Complex: POSH-AKT2 complex
Species: Homo sapiens
Database: CORUM
Description: A POSH mutant unable to bind to Akt2 exhibits increased binding to MLK3. This increased binding of MLK3 to POSH is accompanied by increased activation of the JNK signaling pathway. The results suggest that Akt2 negatively regulates the POSH/JNK signaling complex by phosphorylating MLK3 and promoting the disassembly of the JNK signaling complex.
Functions: JNK cascade
Cell line: HEK293 cells
Purification: coimmunoprecipitation
Reference: PMID 14504284

Subunits (2):
- AKT2 (AKT serine/threonine kinase 2): RAC-beta serine/threonine-protein kinase
- SH3RF1 (SH3 domain containing ring finger 1): E3 ubiquitin-protein ligase SH3RF1
